Defective SLC35A1 in sialic acid metabolism causes congenital disorder of glycosylation 2F (CDG2F)

Organism: Homo sapiens
Source: Reactome R-HSA-5663020

The human gene SLC35A1 encodes the CMP-sialic acid transporter which mediates the antiport of CMP-sialic acid (CMP-Neu5Ac) into the Golgi lumen in exchange for CMP (Ishida et al. 1996). Defects in SLC35A1 are the cause of congenital disorder of glycosylation type 2F (CDG2F; MIM:603585), characterised by under-glycosylated serum proteins. CDGs are a family of severe inherited diseases caused by a defect in protein N-glycosylation. These multisystem disorders present with a wide spectrum of phenotypes such as disorders of nervous system development, psychomotor retardation, dysmorphic features, hypotonia, coagulation disorders and immunodeficiency (Martinez-Duncker et al. 2005, Song 2013).
PMID: 15576474, 23506892

Parent pathway: SLC transporter disorders

Steps:

Reaction 1: Defective SLC35A1 does not exchange CMP-Neu5Ac for CMP
Failed reaction: it does not take place, and no products form. Normal inputs: CMP-Neu5Ac [cytosol] + CMP [Golgi lumen]
Defective catalyst: SLC35A1 V93Cfs*17 [Golgi membrane], lacking its normal CMP-N-acetylneuraminate transmembrane transporter activity
The human gene SLC35A1 encodes the CMP-sialic acid transporter which mediates the antiport of CMP-sialic acid (CMP-Neu5Ac) into the Golgi lumen in exchange for CMP (Ishida et al. 1996). Defects in SLC35A1 are the cause of congenital disorder of glycosylation type 2F (CDG2F; MIM:603585), characterised by under-glycosylated serum proteins. CDGs are a family of severe inherited diseases caused by a defect in protein N-glycosylation. These multisystem disorders present with a wide spectrum of phenotypes such as disorders of nervous system development, psychomotor retardation, dysmorphic features, hypotonia, coagulation disorders and immunodeficiency. A loss-of-function mutation causing CDG2F is V93Cfs*17 (Martinez-Duncker et al. 2005).
Where:
  CMP-Neu5Ac = CMP-N-acetyl-beta-neuraminate(2-)
  CMP = cytidine 5'-monophosphate(2-)
  SLC35A1 V93Cfs*17: with Replacement of residues 93 to 108 by CIVSVCCSEQHGFPSS
PMID: 15576474

Participating genes (1): SLC35A1